Gene cluster studied by experiment.
Organism: Bifidobacterium longum subsp. infantis ATCC 15697
Genome: NC_011593.1, 2442411-2445795
Loci: BLON_RS11370-BLON_RS11380 (Blon_2202–Blon_2204)
Evidence: RNA-seq, ion chromatography, HPLC, growth assay
PMID: 32985563+31489370

Genes in order:

BLON_RS11370, 1-1383 (-): signal transduction protein, SBP_bac_1
BLON_RS11375, 1497-2474 (-): transporter, TC 3.A.1.1.48
BLON_RS11380, 2474-3385 (-): transporter, TC 3.A.1.1.48

This is human milk oligosaccharide degradation locus of Bifidobacterium longum subsp. infantis ATCC 15697 (PUL0740).